fructokinase (mtlZ, PA2344); also called frk

Organism: Pseudomonas aeruginosa PAO1
Location: Unknown
General function: fructose metabolic process, mannose metabolic process, carbon utilization, cellular catabolic process
Specific function: phosphate acetyltransferase activity